Organism: Homo sapiens

Steps (the source gives no order):

Reaction 1: MECP2 mutants R106W, D121G, R133H, S134F, T158M and T158A do not bind to 5mC-DNA
MECP2 T158M mutation is the most frequent missense mutation in Rett syndrome. MECP2 T158A mutation also causes Rett syndrome but is rarely reported. Threonine 158 (T158) of MECP2 plays a structurally important role in forming the tandem Asx-ST motif in the methyl-CpG-binding domain (MBD) of MECP2, which is critical for DNA binding. MECP2 T158M and other MECP2 T158 mutants are unable to efficiently bind 5mC-DNA (DNA containing 5-methylcytosine mark, associated with repressed transcription) (Ho et al. 2008, Goffin et al. 2012). In addition, MECP2 T158M and MECP2 T158A mutants show decreased protein stability, which further contributes to their loss of function (Goffin et al. 2012). MECP2 R106W is the second most frequently reported Rett syndrome mutation. Arginine 106 (R106) of MECP2 is part of the DNA-binding Asx-ST motif in the MBD of MECP2 (Ho et al. 2008) and MECP2 R106W mutant is unable to interact with the 5mC-DNA (Ghosh et al. 2008). MECP2 mutant proteins D121G, R133H and S134F lose the ability to bind to 5mC-DNA. These mutants also lose the ability to bind to 5hmC-DNA (DNA containing 5-hydroxymethylcytosine mark, associated with active transcription) (Mellen et al. 2012).
Failed reaction: it does not take place, and no products form. Normal inputs: 5mC-DNA + MECP2 R106W, MECP2 D121G,MECP2 R133H,MECP2S134F,MECP2 T158M/A
Compartment: nucleoplasm
Where:
  MECP2 R106W, MECP2 D121G,MECP2 R133H,MECP2S134F,MECP2 T158M/A = any of MECP2 D121G, MECP2 R133H, MECP2 S134F, MECP2 T158M/A, MECP2 R106W
  MECP2 D121G = any of MECP2_e2 D121G, MECP2_e1 D133G
  MECP2 R133H = any of MECP2_e2 R133H, MECP2_e1 R145H
  MECP2 S134F = any of MECP2_e2 S134F, MECP2_e1 S144F
  MECP2 T158M/A = any of MECP2 T158A, MECP2 T158M
  MECP2 T158A = any of MECP2_e2 T158A, MECP2_e1 T170A
  MECP2 T158M = any of MECP2_e2 T158M, MECP2_e1 T170M
  MECP2 R106W = any of MECP2_e2 R106W, MECP2_e1 R118W
References, PMID: 22119903, 18499664, 23260135, 18313390

Reaction 2: MECP2 T158A:SIN3A complex does not bind BDNF gene promoter
The Rett syndrome-causing MECP2 T158A mutant is unable to bind to 5mC-DNA (DNA containing 5-methylcytosine) and has reduced protein stability. While MECP2 T158A can bind to the SIN3A complex, it is unable to bind to the promoter of the brain-derived neurotrophic factor (BDNF) gene (Goffin et al. 2012).
Failed reaction: it does not take place, and no products form. Normal inputs: BDNF gene + MECP2 T158A:SIN3A:HDAC1
Compartment: nucleoplasm
Where:
  MECP2 T158A:SIN3A:HDAC1 = complex of MECP2 T158A, SIN3A:HDAC1 homodimer
  SIN3A:HDAC1 homodimer = complex of HDAC1 homodimer, SIN3A
  HDAC1 homodimer = complex of 2 HDAC1
References, PMID: 22119903

Participating genes (4): BDNF, HDAC1, MECP2, SIN3A

These steps make up the pathway: Loss of MECP2 binding ability to 5mC-DNA
Reactome R-HSA-9022538

Part of: Loss of function of MECP2 in Rett syndrome

Missense mutations in the methyl-CpG binding domain (MBD) of methyl-CpG-binding protein 2 (MECP2), spanning amino acids 90 to 162, negatively affect the binding ability of MECP2 to methylated DNA (Ghosh et al. 2008, Ho et al. 2008, Goffin et al. 2012, Mellen et al. 2012).
References, PMID: 22119903, 18499664, 23260135, 18313390